MNXR171895: reaction in the MetaNetX namespace

Reaction: GDP + H(+) + alpha-L-Fuc-(1->2)-beta-D-Gal-(1->4)-[alpha-L-Fuc-(1->3)]-D-GlcNAc = GDP-beta-L-fucose + alpha-L-Fuc-(1->2)-beta-D-Gal-(1->4)-D-GlcNAc
Mass and charge balanced.
Compounds:
- GDP (MNXM1103285; chebi:58189), C10H12N5O11P2, charge -3, SMILES NC1=NC2=C(N=CN2[C@@H]2O[C@H](COP(=O)([O-])OP(=O)([O-])[O-])[C@@H](O)[C@H]2O)C(=O)N1
- H(+) (MNXM1; mnx:PROTON), H, charge 1, SMILES [H+]
- alpha-L-Fuc-(1->2)-beta-D-Gal-(1->4)-[alpha-L-Fuc-(1->3)]-D-GlcNAc (MNXM41399; chebi:62507), C26H45NO19, charge 0, SMILES CC(=O)N[C@H]1C(O)O[C@H](CO)[C@@H](O[C@@H]2O[C@H](CO)[C@H](O)[C@H](O)[C@H]2O[C@@H]2O[C@@H](C)[C@@H](O)[C@@H](O)[C@@H]2O)[C@@H]1O[C@@H]1O[C@@H](C)[C@@H](O)[C@@H](O)[C@@H]1O
- GDP-beta-L-fucose (MNXM1364176; chebi:57273), C16H23N5O15P2, charge -2, SMILES C[C@@H]1O[C@H](OP(=O)([O-])OP(=O)([O-])OC[C@H]2O[C@@H](N3C=NC4=C3N=C(N)NC4=O)[C@H](O)[C@@H]2O)[C@@H](O)[C@H](O)[C@@H]1O
- alpha-L-Fuc-(1->2)-beta-D-Gal-(1->4)-D-GlcNAc (MNXM735746; chebi:62263), C20H35NO15, charge 0, SMILES CC(=O)N[C@H]1C(O)O[C@H](CO)[C@@H](O[C@@H]2O[C@H](CO)[C@H](O)[C@H](O)[C@H]2O[C@@H]2O[C@@H](C)[C@@H](O)[C@@H](O)[C@@H]2O)[C@@H]1O

The same reaction in each source database:
- Rhea 62900: alpha-L-Fuc-(1->2)-beta-D-Gal-(1->4)-D-GlcNAc + GDP-beta-L-fucose = alpha-L-Fuc-(1->2)-beta-D-Gal-(1->4)-[alpha-L-Fuc-(1->3)]-D-GlcNAc + GDP + H(+)
